MNXR112672: R09235

Reaction: 3 NADH + 3 H(+) + 4-Amino-2-nitrotoluene = 2,4-diaminotoluene + 3 NAD(+) + 2 H2O
Mass and charge balanced.
Compounds:
- NADH (MNXM10; chebi:57945), C21H27N7O14P2, charge -2, SMILES NC(=O)C1=CN([C@@H]2O[C@H](COP(=O)([O-])OP(=O)([O-])OC[C@H]3O[C@@H](N4C=NC5=C4N=CN=C5N)[C@H](O)[C@@H]3O)[C@@H](O)[C@H]2O)C=CC1
- H(+) (MNXM1; mnx:PROTON), H, charge 1, SMILES [H+]
- 4-Amino-2-nitrotoluene (MNXM6866; chebi:81670), C7H8N2O2, charge 0, SMILES CC1=CC=C(N)C=C1[N+](=O)[O-]
- 2,4-diaminotoluene (MNXM6679; chebi:34237), C7H10N2, charge 0, SMILES CC1=CC=C(N)C=C1N
- NAD(+) (MNXM8; chebi:57540), C21H26N7O14P2, charge -1, SMILES NC(=O)C1=CC=C[N+]([C@@H]2O[C@H](COP(=O)([O-])OP(=O)([O-])OC[C@H]3O[C@@H](N4C=NC5=C4N=CN=C5N)[C@H](O)[C@@H]3O)[C@@H](O)[C@H]2O)=C1
- H2O (WATER; mnx:WATER), H2O, charge 0, SMILES [H]O[H]
EC numbers: 1.7.1.-

The same reaction in each source database:
- KEGG R09235: 4-Amino-2-nitrotoluene + 3 NADH + 3 H+ <=> 2,4-Diaminotoluene + 3 NAD+ + 2 H2O
- ModelSEED rxn16097 (R09235): 3 NADH + 3 H+ + 4-Amino-2-nitrotoluene = 2 H2O + 3 NAD + 2,4-Diaminotoluene
